Organism: Homo sapiens

Receptors in cell-cell communication lists:
1. xxx: listed by Kirouac 2010

Ligand: selectin E (SELE / endothelial adhesion molecule 1)